hsa-miR-4285
Homo sapiens, miRTarBase

Content: experimentally tested microRNA to target interactions; genes are those of the organism named

Weak evidence from HITS-CLIP, PMID 23824327 (1):
ZNF695

Weak evidence from PAR-CLIP, PMID 20371350 (1):
- PCYT2 (phosphate cytidylyltransferase 2, ethanolamine)

Weak evidence from PAR-CLIP, PMID 23592263 (14):
MKNK2, ECSIT, SLC12A5, CITED4, BCORL1, SLC7A5, ATXN1L, BANP, SLC6A1, CSTF2, BRSK2, HOXB13, SSTR1, FIBCD1

Weak evidence from PAR-CLIP, PMID 26701625 (5):
- FOXK1 (forkhead box K1)
- ZNF385A (zinc finger protein 385A)
- RPL41 (ribosomal protein L41)
- UNC93B1 (unc-93B1 regulator of TLR signaling)
- REXO1 (RNA exonuclease 1 homolog)
